prodigiosin biosynthesis (MetaCyc pathway; reactions matched in BKMS-react)

- 3-acetyloctanal synthase (EC 2.2.1.12): pyruvate + (E)-oct-2-enal = (S)-3-acetyloctanal + CO2
   note: natural substrates
   ids: MetaCyc RXN-15769; BRENDA BR51185
-  (EC 2.1.1): 4-Hydroxy-2,2'-bipyrrole-5-carbaldehyde + S-Adenosyl-L-methionine <=> 4-Methoxy-2,2'-bipyrrole-5-carbaldehyde + S-Adenosyl-L-homocysteine
   note: natural substrates
   ids: MetaCyc RXN-15786
- no enzyme assigned;  (EC 6.4.1): 4-Methoxy-2,2'-bipyrrole-5-carbaldehyde + 2-Methyl-3-n-amyl-pyrrole + ATP <=> Prodigiosin + ADP + Orthophosphate
   note: natural substrates
   ids: MetaCyc RXN-15787
-  (EC 1.4.3): 2-methyl-3-pentyl-4,5-dihydro-3H-pyrrole + dioxygen = 2-methyl-3-pentyl-1H-pyrrole + hydrogen peroxide + H+
   note: natural substrates
   ids: MetaCyc RXN-15777
-  (EC 2.6.1): (S)-3-acetyloctanal + L-amino acid = 2-methyl-3-pentyl-4,5-dihydro-3H-pyrrole + 2-oxo acid + H2O
   note: natural substrates, generic
   ids: MetaCyc RXN-15778
- L-proline-[L-prolyl-carrier protein] ligase (EC 6.2.1.53): L-proline + holo-[PigG prolyl-carrier protein] + ATP = L-prolyl-[PigG prolyl-carrier protein] + AMP + diphosphate
   note: natural substrates, protein
   ids: MetaCyc RXN-15779
- L-prolyl-[peptidyl-carrier protein] dehydrogenase (EC 1.3.8.14): L-prolyl-[PigG prolyl-carrier protein] + oxidized electron-transfer flavoprotein + H+ = 1H-pyrrole-2-carbonyl-[PigG prolyl-carrier protein] + reduced electron-transfer flavoprotein
   note: natural substrates, generic, protein
   ids: MetaCyc RXN-15780
-  (EC 2.3.1): malonyl-CoA + holo-[PigH polyketide synthase/acyl-carrier protein] = malonyl-[PigH] + coenzyme A
   note: natural substrates, generic, polymer, protein
   ids: MetaCyc RXN-15783
-  (EC 4.2.1): 3-oxo-3-(1H-pyrrol-2-yl)propanoyl-[PigH] + L-serine = 4-hydroxy-2,2'-bipyrrole-5-methanol + holo-[PigH polyketide synthase/acyl-carrier protein] + CO2 + H2O
   note: natural substrates, generic, polymer, protein
   ids: MetaCyc RXN-15784
- no enzyme assigned: 1H-pyrrole-2-carbonyl-[PigG prolyl-carrier protein] + holo-[PigJ acyl-carrier protein] = 1H-pyrrole-2-carbonyl-[PigJ acyl-carrier protein] + holo-[PigG prolyl-carrier protein]
   note: natural substrates, generic, protein
   ids: MetaCyc RXN-15781
-  (EC 2.3.1): 1H-pyrrole-2-carbonyl-[PigJ acyl-carrier protein] + malonyl-[PigH] + H+ = 3-oxo-3-(1H-pyrrol-2-yl)propanoyl-[PigH] + holo-[PigJ acyl-carrier protein] + CO2
   note: natural substrates, generic, protein
   ids: MetaCyc RXN-15782
- no enzyme assigned;  (EC 1.1.1): 4-Hydroxy-2,2'-bipyrrole-5-methanol + NADP+ <=> 4-Hydroxy-2,2'-bipyrrole-5-carbaldehyde + NADPH + H+
   note: natural substrates
   ids: MetaCyc RXN-15785
- no enzyme assigned;  (EC 1.1.1): 4-Hydroxy-2,2'-bipyrrole-5-methanol + NAD+ <=> 4-Hydroxy-2,2'-bipyrrole-5-carbaldehyde + NADH + H+
   note: natural substrates
   ids: MetaCyc RXN-15785_WOP
Gene names in square brackets are Swiss-Prot proteins with that EC number.